Reaction: NADP+ + 17alpha-Hydroxyestr-4-en-3-one <-> H+ + NADPH + Estr-4-en-3,17-dione (SABIO-RK)

Mus musculus: 3(or 17)alpha-hydroxysteroid dehydrogenase (EC 1.1.1.209), Akr1c21 (Q91WR5). Source: Characterization of two isoforms of mouse 3(17)alpha-hydroxysteroid dehydrogenases of the aldo-keto reductase family (PMID 15577209).
  NADP+ + 17alpha-Hydroxyestr-4-en-3-one => Estr-4-en-3,17-dione + H+ + NADPH; tissue kidney; rate law Michaelis-Menten; recombinant; pH 7, 25 °C; concentration(NADP+) 0.00025 M, kcat/Km(17alpha-Hydroxyestr-4-en-3-one) 3.333e+04 M^-1 s^-1, Km(17alpha-Hydroxyestr-4-en-3-one) 3.3e-06 M, kcat 0.08833 s^-1
  17alpha-Hydroxyestr-4-en-3-one + NADP+ => Estr-4-en-3,17-dione + NADPH + H+; tissue kidney; rate law Michaelis-Menten; recombinant; pH 7, 25 °C; kcat 0.1267 s^-1, concentration(NADP+) 0.00025 M, Km(17alpha-Hydroxyestr-4-en-3-one) 2.5e-06 M, kcat/Km(17alpha-Hydroxyestr-4-en-3-one) 5e+04 M^-1 s^-1